The Mitochondrial Pyruvate Carrier (MPC) Family (TC 2.A.105)

Transporter Classification Database family. Class 2: Electrochemical Potential-driven Transporters; subclass 2.A: Porters (uniporters, symporters, antiporters). 15 transport systems.

2.A.105.1.1  Mitochondrial pyruvate carrier, MPC1/2/3 (MPC1: 130 aas and probably 3 TMSs; MPC2: 129 aas and 3 TMSs; MPC3: 146 aas and 3 TMSs) (Bricker et al., 2012; Herzig et al., 2012). Yeast MPC proteins with 3 TMSs and a matrix-exposed N-terminus are imported by the carrier pathway, using the receptor Tom70, small TIM chaperones, and the TIM22 complex (Rampelt et al. 2020). The TIM9.10 complex chaperones MPC proteins through the mitochondrial intermembrane space using conserved hydrophobic motifs that are also required for the interaction with canonical carrier proteins. Thus, the carrier pathway can import paired and non-paired TMSs and translocate N-termini to either side of the mitochondrial inner membrane, revealing an unexpected versatility of the mitochondrial import pathway for non-cleavable inner membrane proteins (Rampelt et al. 2020). MPC transporters have been reviewed (Cunningham and Rutter 2020).
Example: MPC1/2/3 of Saccharomyces cerevisiae MPC1 (P53157) MPC2 (P38857) MPC3 (P53311) [Yeast]
Substrates: pyruvate
Proteins: MPC1 (P53157) - Mitochondrial pyruvate carrier 1 - Saccharomyces cerevisiae (strain ATCC 204508 / S288c) (Baker's yeast) - 2 TMS; MPC2 (P38857) - Mitochondrial pyruvate carrier 2 - Saccharomyces cerevisiae (strain ATCC 204508 / S288c) (Baker's yeast) - 2 TMS; MPC3 (P53311) - Mitochondrial pyruvate carrier 3 - Saccharomyces cerevisiae (strain ATCC 204508 / S288c) (Baker's yeast) - 3 TMS - Mitochondrion inner membrane / Multi-pass membrane protein

2.A.105.1.2  Mitochondrial pyruvate carrier, MPC1/2, SLC4A1/SLC4A2 (Gyimesi and Hediger 2022): (MPC1: 109aas; 2-3 TMSs; MPC2: 127aas; 3 TMSs) (Bricker et al., 2012; Herzig et al., 2012). Aceylation of lys19 and lys26 in MPC2 decreases activity of this transporter. Deficient pyruvate transport activity, mediated in part by acetylation of MPC2, is a contributor to metabolic inflexibility in the diabetic heart (Vadvalkar et al. 2017). Both subunits (MPC1 and 2) contain three TMSs with substantial differences from what was predicted by AlphaFold2 (Li et al. 2022). MPC1,2 and 3 localize tp mitochondrial outer membrane to mediate the transport of pyruvate from the cytosol to mitochondria (Zhao et al. 2024). Mitochondrial pyruvate carrier 1 is a prognostic biomarker in non-small cell lung cancer (Zou et al. 2024). A novel HMGA2/MPC-1/mTOR signaling pathway promotes cell growth via facilitating Cr(VI)-induced glycolysis (Zhao et al. 2024).
Example: MPC1/2 of Homo sapiens MPC1 (Q9Y5U8) MPC2 (O95563) [Animals]
Substrates: pyruvate
Proteins: MPC2 (O95563) - Mitochondrial pyruvate carrier 2 - Homo sapiens (Human); MPC1 (Q9Y5U8) - Mitochondrial pyruvate carrier 1 - Homo sapiens (Human)

2.A.105.1.3  Mitochondrial pyruvate carrier (MPC1/2) (MPC1: 107aas; 3 TMSs; MPC2: 154aas; 3 TMSs) (Bricker et al., 2012).
Example: MPC1/2 of Drosophila melanogaster MPC1 (Q7KSC4) MPC2 (Q9VHB1) [Animals]
Substrates: pyruvate
Proteins: CG9399 (Q9VHB1) - CG9399, isoform A - Drosophila melanogaster (Fruit fly) - 2 TMS; Mpc1 (Q7KSC4) - Mitochondrial pyruvate carrier 1 - Drosophila melanogaster (Fruit fly) - 3 TMS

2.A.105.1.4  MPC1/2 (MPC1: 146aas; 4 TMSs; MPC2: 108aas; 3 TMSs; MPC3?: 110aas; 2-3 TMSs)
Example: MPC1/2 of Arabidopsis thaliana MPC1 (Q84VZ9) MPC2 (Q8L7H8) MPC3? (Q949R9) [Plants]
Substrates: pyruvate
Proteins: MPC3 (Q84VZ9) - Mitochondrial pyruvate carrier 3 - Arabidopsis thaliana (Mouse-ear cress) - 4 TMS; MPC2 (Q8L7H8) - Mitochondrial pyruvate carrier 2 - Arabidopsis thaliana (Mouse-ear cress); MPC1 (Q949R9) - Mitochondrial pyruvate carrier 1 - Arabidopsis thaliana (Mouse-ear cress) - 2 TMS

2.A.105.1.5  MPC (117aas; 3 TMSs)
Example: MPC of Paramecium tetraurelia (A0CVJ5) [Ciliates]
Substrates: pyruvate
Protein: GSPATT00010980001 (A0CVJ5) - Chromosome undetermined scaffold_29, whole genome shotgun sequence - Paramecium tetraurelia - 3 TMS

2.A.105.1.6  MPC (97aas; 3 TMSs)
Example: MPC of Theileria parva (Q4N4U8) [Alveolata]
Substrates: pyruvate
Protein: Q4N4U8 - Putative uncharacterized protein - Theileria parva (East coast fever infection agent) - 3 TMS

2.A.105.1.7  MPC (140aas; 3 TMSs)
Example: MPC of Leishmania braziliensis (A4H7W6) [Euglenozoa]
Substrates: pyruvate
Protein: A4H7W6 - Putative uncharacterized protein - Leishmania braziliensis - 3 TMS

2.A.105.1.8  MPC homologue of 267 aas and 5 - 8 TMSs.
Example: MPC homologue of Perkinsus marinus [Alveolata]
Substrates: pyruvate
Protein: Pmar_PMAR006722 (C5K6B0) - Putative uncharacterized protein - Perkinsus marinus (strain ATCC 50983 / TXsc) - 5 TMS

2.A.105.1.9  MPC homologue of 349 aas and 8 putative TMSs
Example: MPC homologue of Perkinsus marinus [Alveolata]
Substrates: pyruvate
Protein: Pmar_PMAR006723 (C5K6B1) - Putative uncharacterized protein - Perkinsus marinus (strain ATCC 50983 / TXsc) - 4 TMS

2.A.105.1.10  MPC homologue of 268 aas and 6 - 8 TMSs.
Example: MPC homologue of Aureococcus anophagefferens (Harmful bloom alga) [Stramenopiles]
Substrates: pyruvate
Protein: AURANDRAFT_54427 (F0YG54) - Putative uncharacterized protein - Aureococcus anophagefferens (Harmful bloom alga) - 6 TMS

2.A.105.1.11  MPC homologue of 319 aas and 6 - 8 TMSs.
Example: MPC homologue of Phytophthora sojae (Soybean stem and root rot agent) (Phytophthora megasperma) [Stramenopiles]
Substrates: pyruvate
Protein: G4ZSR5 - Putative uncharacterized protein - Phytophthora sojae (strain P6497) (Soybean stem and root rot agent) - 2 TMS

2.A.105.1.12  MPC homologue of 189 aas and 3 - 4 TMSs.
Example: MPC homologue of Uncinocarpus reesii [Fungi]
Substrates: pyruvate
Protein: C4JL76 - Putative uncharacterized protein - Uncinocarpus reesii (strain UAMH 1704) - 3 TMS

2.A.105.1.13  Mitochondrial pyruvate carrier 1-like, MPC1L (SLC54A3) of 1136 aas and probably 3 TMSs.
Example: MPC1L of Homo sapiens
Substrates: pyruvate
Protein: MPC1L (P0DKB6) - Mitochondrial pyruvate carrier 1-like protein - Homo sapiens (Human) - 2 TMS - Membrane / Multi-pass membrane protein

2.A.105.1.14  Mitochondrial pyruvate carrier, MPC, of 106 aas and 3 TMSs.
Example: MPC of Plasmodium falciparum
Substrates: pyruvate
Protein: MPC1 (Q8IDS8) - Mitochondrial pyruvate carrier - Plasmodium falciparum (isolate 3D7) - 3 TMS - Membrane / Multi-pass membrane protein

2.A.105.1.15  Mitochondrial pyruvate carrier, MPC2, of 129 aas and 3 TMSs
Example: MPC2 of Plasmodium falciparum
Substrates: pyruvate
Protein: MPC2 (Q8IKD4) - Mitochondrial pyruvate carrier - Plasmodium falciparum (isolate 3D7) - 1 TMS - Membrane / Multi-pass membrane protein